PRMT3 (Homo sapiens): relations recorded in Comparative Toxicogenomics Database
Gene-to-gene relations here were derived automatically, often by joining two papers through a shared chemical. They need not mean that one gene acts on the other.

PRMT3 has its expression controlled by INS [PMID 28628672].
PRMT3 has its state changed by AQP7 [PMID 11972053, 32406909]; AQP9 [PMID 11972053, 19341753, 32406909]; AS3MT [PMID 28537708, 32406909]; CTSL [PMID 23968587, 32406909]; GSTO1 [PMID 16930657, 32406909]; OGA; PNP [PMID 12928150, 19248796, 32406909]; SLCO1B1 [PMID 16479312, 32406909].
PRMT3 is affected by (-)-epigallocatechin 3-gallate [PMID 22079256]; 1-nitropyrene [PMID 19041380]; 17beta-estradiol [PMID 31614463]; 2,3,7,8-tetrachlorodibenzodioxine [PMID 21570461, 22574217]; 3-isobutyl-1-methyl-7H-xanthine [PMID 28628672]; FR900359 [PMID 37730182]; Resveratrol [PMID 23557933]; Selenium [PMID 19244175]; Vitamin E [PMID 19244175]; acrylamide [PMID 28959563, 32763439]; all-trans-retinoic acid [PMID 33167477]; aristolochic acid A [PMID 33212167]; arsenite(3-) [PMID 32406909]; benzo[a]pyrene [PMID 27901495]; bisphenol F [PMID 28628672]; cadmium dichloride [PMID 23644582, 26472689]; cobalt dichloride [PMID 19376846]; cyclosporin A [PMID 20106945]; dexamethasone [PMID 12782123, 28628672]; dicrotophos [PMID 28302478]; dioxygen [PMID 26516004]; doxorubicin [PMID 29803840]; enzyme inhibitor [PMID 23301498]; ethyl methanesulfonate [PMID 23649840]; formaldehyde [PMID 23649840].
PRMT3 is affected by indometacin [PMID 28628672]; ivermectin [PMID 32959892]; methyl methanesulfonate [PMID 23649840]; potassium chromate [PMID 22079256]; ribavirin [PMID 34919946]; ribonucleotide; sunitinib [PMID 31533062]; tert-butyl hydroperoxide [PMID 15336504]; trichostatin A [PMID 28542535].
PRMT3 is in a complex with G3BP1.